Caption: Study overview. Violacein biosynthetic pathway comprising five enzymes (VioA, VioB, VioE, VioD, and VioC) and strategy to enhance the production of the byproduct deoxyviolacein by condensing VioE and VioC in single yeast cells
Paper: Enhanced deoxyviolacein bioproduction via enzyme condensation with a yeast glycolytic enzyme‐derived peptide tag. Rioko Ito, et al. Biotechnol Prog. 2025 Oct 11;42(1). PMC12908088, F1
Pathway figure: Study overview
